HTR3E: pathway-derived functional interactions
Reactome functional interaction network. Organism: Homo sapiens.

HTR3E is functionally linked, without direction, to [same complex] HTR3A.